MNXR170457: reaction in the MetaNetX namespace

Reaction: (9Z)-octadecenoate (MNXM1364393) + H(+) (MNXM1) + 1-O-(1Z-octadecenyl)-sn-glycero-3-phospho-N-hexadecanoyl-ethanolamine (MNXM745132) = 1-O-(1Z-octadecenoyl)-2-(9Z-octadecenoyl)-sn-glycero-3-phospho-N-hexadecanoyl-ethanolamine (MNXM745561) + H2O (WATER)
Mass and charge balanced.

The same reaction in each source database:
- Rhea 55240: 1-O-(1Z-octadecenoyl)-2-(9Z-octadecenoyl)-sn-glycero-3-phospho-N-hexadecanoyl-ethanolamine + H2O = 1-O-(1Z-octadecenyl)-sn-glycero-3-phospho-N-hexadecanoyl-ethanolamine + (9Z)-octadecenoate + H(+)
